ATG13: pathway-derived functional interactions
Reactome functional interaction network. Organism: Homo sapiens.

- ATG13 acts on [catalysis] AMBRA1, ATG14, BECN1, DYNLL1, DYNLL2, PIK3C3, PIK3R4.
- ATG13 is acted on by [catalysis, same complex, shared input] PRKAA1, PRKAA2, PRKAB1, PRKAB2, PRKAG1, PRKAG2, PRKAG3.
- ATG13 is functionally linked, without direction, to [same complex, shared input] LAMTOR1, LAMTOR2, LAMTOR3, LAMTOR4, LAMTOR5, MLST8, MTOR, RHEB, RPTOR, RRAGA, RRAGB, RRAGC, RRAGD, SLC38A9.
- ATG13 is functionally linked, without direction, to [same complex] ATG101, RB1CC1, ULK1, ULK2.